Tlr1: innate immunity interactions
Curated in InnateDB. Organism: Mus musculus.

Tlr1 interacts with Aire (transcriptional regulation; Tlr1 dna). chromatin immunoprecipitation assay, macrophage, ascites, PMID 21628060